SynGO synapse annotation of GABRB1
GO-CAM causal activity model. Organism: Homo sapiens.
Rationale: WC patch-clamp current measurements of beta1 containing GABAR's expressed in HEK cells. rule: NAS_MFCC-BP rationale: Protein has ligand-gated ion channel receptor activity and is localized in the presynaptic membrane (shown with high-resolution technique). The inference to term ligand-gated ion channel activity involved in regulation of presynaptic membrane potential (GO:0099507) is trivial and non-controversial. Pinf_CC: [P15431] SyNGO ID 1269 (PMID:14686901, EM) [P15431] SyNGO ID 1274 (PMID:15174078, EM). Experimental description: Complementary DNA Constructs The complementary DNAs (cDNAs) encoding human GABAA receptor subunits a1 (NM_000806.5), b1 (NM_000812.3), b3 (NM_021912.4 variant 2), c2L (NM_198904.2), and EGFP (LC008490.1) were cloned into the pcDNA3.1(1) vector.
Gene products: GABRB1

Annotated activities:
1. ligand-gated monoatomic ion channel activity involved in regulation of presynaptic membrane potential, enabled by GABRB1 [PMID 26950270]